KRAS (KRas proto-oncogene, GTPase)
Homo sapiens, CollecTRI2

Regulator class: other regulator or complex
Content: signed links from curated resources and from text mining of abstracts (ExTRI2); counts in brackets are statements of an increase or a decrease

Activated targets (1):
- NFE2L2 (NFE2 like bZIP transcription factor 2): SIGNOR (2 up, 0 down); PMID 29731393
